Reaction: GDP + ATP = guanosine 3',5'-bis(diphosphate) + AMP
Mass and charge balanced.

The same reaction in each source database:
- BiGG: AMP C10H12N5O7P + H+ + Guanosine 3',5'-bis(diphosphate) = ATP C10H12N5O13P3 + GDP C10H12N5O11P2
- MetaCyc: ATP + GDP => AMP + ppGpp + H+
- Rhea: GDP + ATP = guanosine 3',5'-bis(diphosphate) + AMP
- ModelSEED: ATP + GDP = AMP + 2 H+ + Guanosine 3',5'-bis(diphosphate)

Names: GDP diphosphokinase; GDPPYPHOSKIN-RXN.c; GDPPYPHOSKIN-RXN; rxn314_p; GTP diphosphokinase
EC numbers: 2.7.6.5 (GTP diphosphokinase)
Source identifiers: BiGG GDPDPK, MetaCyc GDPPYPHOSKIN-RXN, Rhea 28098, ModelSEED rxn08598, ModelSEED rxn33758
MetaNetX MNXR188099
